Reaction: H2O + AVQSKPPSKRDPPKKQTD <-> TD + AVQSKPPSKRDPPKKQ (SABIO-RK)

Solanum lycopersicum: Acting on peptide bonds (peptide hydrolases) (EC 3.4), sbt3 (O82777). Source: The protease-associated domain and C-terminal extension are required for zymogen processing, sorting within the secretory pathway, and activity of tomato subtilase 3 (SlSBT3) (PMID 19332543).
  AVQSKPPSKRDPPKKQTD + H2O => AVQSKPPSKRDPPKKQ + TD; rate law Michaelis-Menten; recombinant; pH 8, 25 °C; concentration(unknown compound) 0.024 mg/ml, kcat/Km(AVQSKPPSKRDPPKKQTD) 8000 M^-1 s^-1, Vmax 1.48e-11 ± 1.2e-12 mol/s, Km(AVQSKPPSKRDPPKKQTD) 3.07e-05 ± 6.6e-06 M, concentration(AVQSKPPSKRDPPKKQTD) 2.5e-06 to 0.0002 M